Curated chemical-gene interactions, Comparative Toxicogenomics Database (part 2 of 2)
Organism: Rattus norvegicus

- the compound inhibits the reaction [Paraquat results in increased activity of JUN protein] (PMID 28474156)
- the compound inhibits the reaction [Patulin results in increased expression of JUN protein] (PMID 34896196)
- the compound inhibits the reaction [Phenylephrine results in increased expression of JUN mRNA] (PMID 19002563)
- the compound promotes the reaction [celastrol inhibits the reaction [Cadmium Chloride results in increased expression of and results in increased phosphorylation of JUN protein]] (PMID 24111524)
- the compound inhibits the reaction [Methamphetamine results in increased expression of KCNB1 protein] (PMID 29297590)
- [the compound co-treated with SB 203580 co-treated with 2-(2-amino-3-methoxyphenyl)-4H-1-benzopyran-4-one] inhibits the reaction [Quercetin results in increased phosphorylation of MAPK1 protein] (PMID 26136938)
- the compound inhibits the reaction [Cadmium Chloride results in increased phosphorylation of MAPK1 protein] (PMID 21933187)
- the compound inhibits the reaction [diphenylarsinic acid results in increased phosphorylation of MAPK1 protein] (PMID 28087833)
- the compound inhibits the reaction [Paraquat results in increased phosphorylation of MAPK1 protein] (PMID 30317802)
- the compound inhibits the reaction [Quercetin results in increased phosphorylation of MAPK1 protein] (PMID 26136938)
- the compound promotes the reaction [manganese chloride results in increased phosphorylation of MAPK1 protein] (PMID 15342272)
- [the compound co-treated with SB 203580 co-treated with 2-(2-amino-3-methoxyphenyl)-4H-1-benzopyran-4-one] inhibits the reaction [Quercetin results in increased phosphorylation of MAPK3 protein] (PMID 26136938)
- the compound inhibits the reaction [Cadmium Chloride results in increased phosphorylation of MAPK3 protein] (PMID 21933187)
- the compound inhibits the reaction [diphenylarsinic acid results in increased phosphorylation of MAPK3 protein] (PMID 28087833)
- the compound inhibits the reaction [Paraquat results in increased phosphorylation of MAPK3 protein] (PMID 30317802)
- the compound inhibits the reaction [Quercetin results in increased phosphorylation of MAPK3 protein] (PMID 26136938)
- the compound promotes the reaction [manganese chloride results in increased phosphorylation of MAPK3 protein] (PMID 15342272)
- [cypermethrin co-treated with the compound] results in decreased phosphorylation of MAPK8 protein (PMID 34794910)
- the compound inhibits the reaction [Arsenic Trioxide results in increased phosphorylation of MAPK8 protein] (PMID 27174766)
- the compound inhibits the reaction [Cadmium Chloride results in increased phosphorylation of MAPK8 protein] (PMID 21933187, 31348969)
- the compound inhibits the reaction [[Copper co-treated with pyrrolidine dithiocarbamic acid] results in increased phosphorylation of MAPK8 protein] (PMID 22085843)
- the compound inhibits the reaction [cypermethrin results in increased phosphorylation of MAPK8 protein] (PMID 35512476)
- the compound inhibits the reaction [Hydrogen Peroxide results in increased phosphorylation of MAPK8 protein] (PMID 19038359)
- the compound inhibits the reaction [[manganese chloride results in increased abundance of Manganese] which results in increased phosphorylation of MAPK8 protein] (PMID 32574669)
- the compound inhibits the reaction [nickel chloride results in increased phosphorylation of MAPK8 protein] (PMID 21843586)
- the compound inhibits the reaction [Palmitic Acid results in increased expression of MAPK8 mRNA] (PMID 30259999)
- the compound inhibits the reaction [Palmitic Acid results in increased phosphorylation of MAPK8 protein] (PMID 30259999)
- the compound inhibits the reaction [Paraquat results in increased phosphorylation of MAPK8 protein] (PMID 16687388, 28474156)
- the compound inhibits the reaction [Paroxetine results in increased phosphorylation of and results in increased activity of MAPK8 protein] (PMID 17728140)
- the compound inhibits the reaction [pentaacetyl geniposide results in increased phosphorylation of MAPK8 protein] (PMID 17651887)
- the compound inhibits the reaction [Sertraline results in increased phosphorylation of and results in increased activity of MAPK8 protein] (PMID 17728140)
- the compound inhibits the reaction [Arsenic Trioxide results in increased phosphorylation of MAPK9 protein] (PMID 27174766)
- the compound inhibits the reaction [Cadmium Chloride results in increased phosphorylation of MAPK9 protein] (PMID 31348969)
- the compound inhibits the reaction [[Copper co-treated with pyrrolidine dithiocarbamic acid] results in increased phosphorylation of MAPK9 protein] (PMID 22085843)
- the compound inhibits the reaction [Hydrogen Peroxide results in increased phosphorylation of MAPK9 protein] (PMID 19038359)
- the compound inhibits the reaction [nickel chloride results in increased phosphorylation of MAPK9 protein] (PMID 21843586)
- the compound inhibits the reaction [Paraquat results in increased phosphorylation of MAPK9 protein] (PMID 16687388, 28474156)
- the compound inhibits the reaction [pentaacetyl geniposide results in increased phosphorylation of MAPK9 protein] (PMID 17651887)
- the compound inhibits the reaction [Doxorubicin results in increased activity of MMP2 protein] (PMID 16213474)
- the compound inhibits the reaction [Doxorubicin results in increased expression of MMP2 mRNA] (PMID 16213474)
- the compound inhibits the reaction [RELA protein binds to MMP9 promoter] (PMID 23774252)
- the compound inhibits the reaction [TNF protein results in increased expression of and results in increased secretion of MMP9 protein] (PMID 23774252)
- the compound inhibits the reaction [TNF protein results in increased expression of MMP9 mRNA] (PMID 23774252)
- the compound promotes the reaction [Doxorubicin results in increased expression of MMP9 mRNA] (PMID 16213474)
- the compound inhibits the reaction [Diethylnitrosamine results in increased expression of MYC protein] (PMID 19418558)
- the compound inhibits the reaction [Glucose results in increased expression of NCF1 protein] (PMID 22245600)
- the compound inhibits the reaction [Acrylamide results in increased expression of NFE2L2 protein] (PMID 29426002)
- the compound inhibits the reaction [aureusidin affects the localization of NFE2L2 protein] (PMID 31790703)
- the compound inhibits the reaction [Chitosan analog inhibits the reaction [Doxorubicin affects the localization of NFE2L2 protein]] (PMID 30928397)
- the compound inhibits the reaction [Curcumin affects the localization of NFE2L2 protein] (PMID 17640564)
- the compound inhibits the reaction [diphenylarsinic acid results in increased expression of NFE2L2 protein] (PMID 28087833)
- the compound inhibits the reaction [Palmitic Acid results in increased expression of NFKB1 mRNA] (PMID 30259999)
- the compound inhibits the reaction [Glucose results in increased phosphorylation of and results in increased degradation of NFKBIA protein] (PMID 22245600)
- the compound inhibits the reaction [pentaacetyl geniposide results in increased expression of NGF mRNA] (PMID 17651887)
- the compound inhibits the reaction [pentaacetyl geniposide results in increased expression of NGF protein] (PMID 17651887)
- the compound inhibits the reaction [pentaacetyl geniposide results in increased expression of NGFR mRNA] (PMID 17651887)
- the compound inhibits the reaction [pentaacetyl geniposide results in increased expression of NGFR protein] (PMID 17651887)
- the compound inhibits the reaction [Palmitic Acid results in increased expression of NLRP3 mRNA] (PMID 30259999)
- the compound inhibits the reaction [Palmitic Acid results in increased expression of NOS2 mRNA] (PMID 30259999)
- the compound inhibits the reaction [Doxorubicin results in increased expression of NOX1 mRNA] (PMID 16213474)
- the compound inhibits the reaction [Acrylamide results in increased expression of NQO1 mRNA] (PMID 29426002)
- the compound inhibits the reaction [TNF protein results in increased expression of OPTN protein] (PMID 28776281)
- the compound inhibits the reaction [bakuchiol results in increased cleavage of PARP1 protein] (PMID 17292878)
- the compound inhibits the reaction [cadmium acetate results in increased cleavage of PARP1 protein] (PMID 24577723, 25043952)
- the compound inhibits the reaction [Cadmium Chloride results in increased cleavage of PARP1 protein] (PMID 23405080)
- the compound inhibits the reaction [nickel chloride results in increased cleavage of PARP1 protein] (PMID 21843586)
- the compound inhibits the reaction [[sodium arsenite co-treated with Cadmium Chloride co-treated with lead acetate] results in increased expression of PARP1 protein] (PMID 28283887)
- the compound inhibits the reaction [Diethylnitrosamine results in increased expression of PCNA protein] (PMID 19418558)
- the compound inhibits the reaction [Valproic Acid results in increased activity of PLAT protein] (PMID 23378038)
- the compound inhibits the reaction [Norepinephrine results in increased expression of PLCB1 mRNA] (PMID 19225867)
- the compound inhibits the reaction [Norepinephrine results in increased expression of PLCB3 mRNA] (PMID 19225867)
- the compound inhibits the reaction [Norepinephrine results in increased expression of PLCD1 mRNA] (PMID 19225867)
- the compound inhibits the reaction [[sodium arsenite co-treated with Cadmium Chloride co-treated with lead acetate] results in increased expression of PPARG protein] (PMID 28283887)
- the compound inhibits the reaction [cadmium sulfate results in increased expression of PTGS2 mRNA] (PMID 22767315)
- the compound inhibits the reaction [cadmium sulfate results in increased expression of PTGS2 protein] (PMID 22767315)
- the compound inhibits the reaction [lead acetate results in increased expression of PTGS2 protein] (PMID 22728154)
- the compound inhibits the reaction [manganese chloride results in increased expression of PTGS2 protein] (PMID 17084486)
- the compound inhibits the reaction [Serotonin results in increased expression of PTGS2 mRNA] (PMID 21262218)
- the compound inhibits the reaction [Acrylamide results in increased expression of RELA protein] (PMID 29426002)
- the compound inhibits the reaction [sodium arsenite results in increased phosphorylation of RELA protein] (PMID 19616567)
- the compound inhibits the reaction [TNF protein affects the localization of RELA protein] (PMID 23774252)
- [the compound co-treated with SB 203580 co-treated with 2-(2-amino-3-methoxyphenyl)-4H-1-benzopyran-4-one] inhibits the reaction [Quercetin results in increased expression of RUNX2 mRNA] (PMID 26136938)
- the compound inhibits the reaction [[Iodine co-treated with Dibutyl Phthalate] results in increased expression of SERPINA7 protein] (PMID 29385629)
- the compound inhibits the reaction [Valproic Acid results in decreased activity of and results in decreased secretion of SERPINE1 protein] (PMID 23378038)
- the compound inhibits the reaction [cobaltous chloride results in increased expression of SIRT1 protein] (PMID 22669716)
- the compound inhibits the reaction [Diethylnitrosamine affects the phosphorylation of SMAD3 protein] (PMID 19418558)
- [cypermethrin co-treated with the compound] results in decreased phosphorylation of SP1 protein (PMID 34794910)
- the compound inhibits the reaction [Colistin results in increased degradation of SQSTM1 protein] (PMID 28842171)
- the compound inhibits the reaction [nickel sulfate results in decreased expression of STAR mRNA] (PMID 29567110)
- the compound inhibits the reaction [nickel sulfate results in decreased expression of STAR protein] (PMID 29567110)
- the compound inhibits the reaction [Arsenic Trioxide results in increased phosphorylation of and affects the localization of STAT3 protein] (PMID 27174766)
- the compound promotes the reaction [GR 73632 promotes the reaction [Capsaicin results in increased secretion of TAC1 protein]] (PMID 18809416)
- the compound inhibits the reaction [Patulin results in increased expression of TGFB1 protein] (PMID 34896196)
- the compound inhibits the reaction [Acetaminophen results in increased expression of TNF protein] (PMID 20166895)
- the compound inhibits the reaction [Acrylamide results in increased expression of TNF mRNA] (PMID 29426002)
- the compound inhibits the reaction [lead acetate results in increased expression of TNF protein] (PMID 22728154)
- the compound inhibits the reaction [Palmitic Acid results in increased expression of TNF mRNA] (PMID 30259999)
- the compound inhibits the reaction [Paraquat results in increased expression of and results in increased secretion of TNF protein] (PMID 28474156)
- the compound inhibits the reaction [Paraquat results in increased expression of TNF mRNA] (PMID 28474156)
- the compound inhibits the reaction [Particulate Matter results in increased expression of TNF mRNA] (PMID 31199065)
- the compound inhibits the reaction [Colistin results in increased expression of TP53 protein] (PMID 28842171)
- [the compound co-treated with cypermethrin] results in decreased expression of YY1 protein (PMID 34794910)
- the compound inhibits the reaction [Silicon Dioxide results in increased expression of ZC3H12A protein] (PMID 26865670)

Effects on cell and tissue processes:
- [the compound co-treated with SB 203580 co-treated with 2-(2-amino-3-methoxyphenyl)-4H-1-benzopyran-4-one] inhibits the reaction [Quercetin results in increased alkaline phosphatase activity], in Mesenchymal Stem Cells, Cells, Cultured (PMID 26136938)
- the compound inhibits the reaction [Quercetin results in increased alkaline phosphatase activity], in Mesenchymal Stem Cells, Cells, Cultured (PMID 26136938)
- the compound inhibits the reaction [thallium nitrate results in increased apoptotic nuclear changes], in PC12 Cells (PMID 27412756)
- the compound inhibits the reaction [cadmium acetate results in increased apoptotic process], in Cerebral Cortex, Neurons, Cells, Cultured (PMID 25043952)
- the compound inhibits the reaction [cadmium acetate results in increased apoptotic process], in PC12 Cells (PMID 24577723)
- the compound inhibits the reaction [cadmium acetate results in increased apoptotic process], in Kidney, Epithelial Cells, Cell Line (PMID 29870746)
- the compound inhibits the reaction [Cadmium results in increased apoptotic process], in Osteoblasts, Cells, Cultured (PMID 25643798)
- the compound inhibits the reaction [Cadmium results in increased apoptotic process], in Liver, Fibroblasts, Cell Line (PMID 23577223)
- the compound inhibits the reaction [IL1B protein results in increased apoptotic process], in PC12 Cells (PMID 35172196)
- the compound inhibits the reaction [Norepinephrine results in increased apoptotic process], in Heart, Endothelial Cells, Cells, Cultured (PMID 17041759)
- the compound inhibits the reaction [Potassium deficiency results in increased apoptotic process], in Cerebellum, Cells, Cultured (PMID 18222492)
- the compound inhibits the reaction [Vitamin K 3 results in increased apoptotic process], in Cells, Cultured, Hepatocytes (PMID 16310883)
- the compound inhibits the reaction [Colistin results in increased autophagosome assembly], in PC12 Cells (PMID 28842171)
- [the compound co-treated with SB 203580] inhibits the reaction [Aminolevulinic Acid analog results in increased autophagy], in PC12 Cells (PMID 20426806)
- [the compound co-treated with SB 203580] inhibits the reaction [Aminolevulinic Acid analog results in increased autophagy], in Lung, Cell Line, Tumor (PMID 20426806)
- the compound inhibits the reaction [Aminolevulinic Acid analog results in increased autophagy], in PC12 Cells (PMID 20426806)
- the compound inhibits the reaction [Gentamicins results in increased cell death], in Organ of Corti, Hair Cells, Auditory, Cells, Cultured (PMID 20074632)
- the compound inhibits the reaction [tremortin results in increased cell death], in Cerebellum, Neurons, Cells, Cultured (PMID 23313729)
- the compound results in increased cell death, in Cerebellum, Neurons, Cells, Cultured (PMID 23313729)
- the compound inhibits the reaction [Bmk NT1 toxin, Buthus martensii Karsch results in decreased cell growth], in Cerebrum, Neurons, Cells, Cultured (PMID 30940546)
- the compound inhibits the reaction [Doxorubicin results in decreased cell growth], in Myocytes, Cardiac, Cell Line (PMID 30928397)
- the compound inhibits the reaction [cadmium acetate results in decreased cell population proliferation], in Cerebral Cortex, Neurons, Cells, Cultured (PMID 25043952)
- the compound inhibits the reaction [cadmium acetate results in decreased cell population proliferation], in PC12 Cells (PMID 24577723)
- the compound inhibits the reaction [Cadmium Chloride results in decreased cell population proliferation], in Pancreas, Epithelial Cells, Cell Line (PMID 23405080)
- the compound inhibits the reaction [Cadmium Chloride results in decreased cell population proliferation], in PC12 Cells (PMID 24111524)
- the compound inhibits the reaction [decamethrin results in decreased cell population proliferation], in PC12 Cells (PMID 26588882)
- the compound inhibits the reaction [ferric oxide analog promotes the reaction [Acrolein results in decreased cell population proliferation]], in Myocytes, Cardiac, Cell Line (PMID 24847785)
- the compound promotes the reaction [celastrol inhibits the reaction [Cadmium Chloride results in decreased cell population proliferation]], in PC12 Cells (PMID 24111524)
- the compound results in decreased cell population proliferation, in PC12 Cells (PMID 28842171)
- the compound inhibits the reaction [4-methyl-2,4-bis(4-hydroxyphenyl)pent-1-ene results in decreased cellular metabolic process], in Insulin-Secreting Cells, Cell Line (PMID 33922211)
- the compound inhibits the reaction [Methylmercury Compounds results in decreased cellular metabolic process], in Cerebral Cortex, Neurons, Cells, Cultured (PMID 34999165)
- the compound inhibits the reaction [9,10-Dimethyl-1,2-benzanthracene results in decreased gap junction channel activity], in Liver, Epithelial Cells, Cell Line (PMID 36863560)
- the compound inhibits the reaction [Indican results in decreased gap junction channel activity involved in cardiac conduction electrical coupling], in Myocytes, Cardiac, Cells, Cultured (PMID 32045570)
- the compound inhibits the reaction [Doxorubicin results in increased JNK cascade], in Myoblasts, Cardiac, Cell Line (PMID 29087013)
- the compound inhibits the reaction [Indolinone A results in increased JUN phosphorylation], in Cerebellum, Neurons, Cells, Cultured (PMID 15838870)
- the compound inhibits the reaction [Indican results in increased negative regulation of cardiac muscle cell contraction], in Myocytes, Cardiac, Cells, Cultured (PMID 32045570)
- the compound inhibits the reaction [Valproic Acid results in increased neuron projection extension], in Neurons, Cells, Cultured (PMID 23378038)
- the compound inhibits the reaction [Isoflurane results in decreased plasma membrane organization], in Cerebral Cortex (PMID 29289695)
- the compound inhibits the reaction [Arsenic Trioxide results in increased positive regulation of acute inflammatory response], in Microglia, Cell Line (PMID 27174766)
- the compound inhibits the reaction [Arsenic Trioxide results in increased positive regulation of apoptotic process], in Heart Ventricles, Myocytes, Cardiac, Cell Line (PMID 28391263)
- the compound inhibits the reaction [Thrombin results in increased positive regulation of apoptotic process], in Neurons (PMID 27841083)
- the compound inhibits the reaction [Hydrogen Peroxide results in increased positive regulation of cell death], in PC12 Cells (PMID 16362428, 19038359)
- the compound inhibits the reaction [Valproic Acid results in increased positive regulation of collateral sprouting], in Neurons, Cells, Cultured (PMID 23378038)
- the compound inhibits the reaction [[Paraquat results in increased activity of JUN protein] which results in increased positive regulation of DNA-binding transcription factor activity], in Lung (PMID 28474156)
- the compound inhibits the reaction [Arsenic Trioxide results in increased positive regulation of JNK cascade], in Heart Ventricles, Myocytes, Cardiac, Cell Line (PMID 28391263)
- the compound inhibits the reaction [Isoflurane results in increased positive regulation of neuron apoptotic process], in Cerebral Cortex (PMID 29289695)
- the compound inhibits the reaction [Isoflurane results in increased positive regulation of protein import into nucleus], in Cerebral Cortex (PMID 29289695)
- the compound inhibits the reaction [[Isoflurane results in increased positive regulation of protein import into nucleus] which affects the localization of AIFM1 protein modified form], in Cerebral Cortex (PMID 29289695)
- the compound inhibits the reaction [Hydrogen Peroxide results in increased positive regulation of reactive oxygen species biosynthetic process], in PC12 Cells (PMID 16362428)
- the compound inhibits the reaction [Paraquat results in increased positive regulation of reactive oxygen species biosynthetic process], in Lung (PMID 28474156)
- the compound inhibits the reaction [Arsenic Trioxide results in increased positive regulation of receptor signaling pathway via JAK-STAT], in Microglia, Cell Line (PMID 27174766)
- the compound inhibits the reaction [[Arsenic Trioxide results in increased positive regulation of receptor signaling pathway via JAK-STAT] which affects the localization of STAT3 protein], in Microglia, Cell Line (PMID 27174766)
- the compound inhibits the reaction [Isoflurane results in increased positive regulation of release of cytochrome c from mitochondria], in Cerebral Cortex (PMID 29289695)
- the compound inhibits the reaction [Isoflurane results in decreased protein localization to mitochondrion], in Cerebral Cortex (PMID 29289695)
- the compound inhibits the reaction [[Isoflurane results in decreased protein localization to mitochondrion] which affects the localization of AIFM1 protein modified form], in Cerebral Cortex (PMID 29289695)
- the compound inhibits the reaction [Colistin results in increased reactive oxygen species biosynthetic process], in PC12 Cells (PMID 28842171)
- the compound inhibits the reaction [Cadmium Chloride affects regulation of mitochondrial membrane potential], in Pancreas, Epithelial Cells, Cell Line (PMID 23405080)
- the compound inhibits the reaction [[Iodine co-treated with Dibutyl Phthalate] affects regulation of thyroid hormone generation], in Serum (PMID 29385629)
- the compound inhibits the reaction [cadmium acetate results in increased release of cytochrome c from mitochondria], in Cerebral Cortex, Neurons, Cells, Cultured (PMID 25043952)
- the compound inhibits the reaction [cadmium acetate results in increased release of cytochrome c from mitochondria], in PC12 Cells (PMID 24577723)

Compound: pyrazolanthrone (MeSH C432165)
